MNXR187444: reaction in the MetaNetX namespace

Reaction: formononetin + Reduced flavin + O2 = calycosin + Flavin + H2O
Not balanced or not checked.
Compounds:
- formononetin (MNXM1232; chebi:77688), C16H11O4, charge -1, SMILES COC1=CC=C(C2=COC3=CC([O-])=CC=C3C2=O)C=C1
- Reduced flavin (MNXM728242; seedM:cpd21035), C12H11N4O2*, charge 0, SMILES [*]N1C2=CC(C)=C(C)C=C2NC2C(=O)NC(=O)N=C21
- O2 (MNXM735438; chebi:15379), O2, charge 0, SMILES O=O
- calycosin (MNXM1815; chebi:77992), C16H11O5, charge -1, SMILES COC1=C(O)C=C(C2=COC3=C(C=CC([O-])=C3)C2=O)C=C1
- Flavin (MNXM729101; seedM:cpd11630), C12H9N4O2*, charge 0, SMILES [*]N1C2=CC(C)=C(C)C=C2N=C2C(=O)NC(=O)N=C21
- H2O (WATER; mnx:WATER), H2O, charge 0, SMILES [H]O[H]

The same reaction in each source database:
- ModelSEED rxn47444: O2 + Formononetin + Reduced flavin = H2O + H+ + Calycosin + Flavin
